A compound

## Properties
  Formula: C5H11NO
  Exact mass: 101.0841
  Mol weight: 101.15

## Reactions
  S-Adenosyl-L-methionine + (E)-2-Methylpropanal oxime <=> S-Adenosyl-L-homocysteine + this compound (R04169, EC 2.1.1.91)

The compound described above: 2-Methylpropanal O-methyloxime
KEGG compound C03982
Also called: Isobutyraldoxime O-methyl ether

## Cross-references
  CAS: 72705-01-2
  PubChem: 6699
  ChEBI: 16616 35961
  NIKKAJI: J1.154.680C
